(3R)-3-farnesyl-6-hydroxy-2,3,5-trimethyl-4-oxocyclohexa-1,5-diene-1-carboxylate (cpd37320) in ModelSEED biochemistry

formula C25H34O4, charge -2; SMILES CC(C)=CCC/C(C)=C/CC/C(C)=C/C[C@@]1(C)C(=O)C(C)=C([O-])C(C(=O)[O-])=C1C; InChIKey BAJLPQKQXYOBIY-MNPZXIHOSA-L

Synonyms: (3R)-2,3,5-trimethyl-6-oxido-4-oxo-3-[(2E,6E)-3,7,11-trimethyldodeca-2,6,10-trien-1-yl]cyclohexa-1,5-diene-1-carboxylate

ChEBI 131857

Formed in:
- Farnesyldiphosphate + 3,5-dimethylorsellinate => PPi + H+ + (3R)-3-farnesyl-6-hydroxy-2,3,5-trimethyl-4-oxocyclohexa-1,5-diene-1-carboxylate (rxn52824)
Consumed in:
- O2 + 2-Oxoglutarate + (3R)-3-farnesyl-6-hydroxy-2,3,5-trimethyl-4-oxocyclohexa-1,5-diene-1-carboxylate => CO2 + Succinate + (3R)-[(10S)-11-epoxyfarnesyl]-2,3,5-trimethyl-6-oxido-4-oxocyclohexa-1,5-diene-1-carboxylate (rxn56224)